Acyl-protein thioesterase 1 (YLR118C, UniProt Q12354)

Organism: Saccharomyces cerevisiae S288C
EC: 3.1.2.-, 3.1.2.22
Location: Cytoplasm. Nucleus
General function: Involved in hydrolase activity
Specific function: Hydrolyzes fatty acids from S-acylated cysteine residues in proteins with a strong preference for palmitoylated G-alpha proteins over other acyl substrates. Mediates the deacylation of G-alpha proteins such as GPA1 in vivo, but has weak or no activity toward palmitoylated Ras proteins. Has weak lysophospholipase activity in vitro; however such activity may not exist in vivo

Metabolites:
Palmitic acid

Gene Ontology:
Function: hydrolase activity; catalytic activity

References:
PMID 9090053, PMID 9169871, PMID 17322287, PMID 12080046, PMID 14562095, PMID 14562106, PMID 14645503, PMID 17563356